# 17,17-Dimethyl-18-norandrosta-4,13-dien-3-one
KEGG compound C14655

## Properties
  Formula: C20H28O
  Exact mass: 284.2140
  Mol weight: 284.43

## Cross-references
  CAS: 1971-59-1
  PubChem: 17395655
  ChEBI: 34174
  NIKKAJI: J490.237H
